Increased, Deformed Wing Virus levels
Key event 1109, AOP-Wiki

Level of organisation: Individual
Component: object Viral load (D019562), action increased
Downstream events: Weakened, Colony

Part of:
- Varroa mite infestation increases virus levels leading to colony loss/failure (AOP 179, as key event)